Cell cycle
Organism: Mus musculus. WikiPathways WP190.
Classified as: cell cycle pathway, mitotic

The cell cycle is the series of events that takes place in a cell leading to its division and duplication (replication). Regulation of the cell cycle involves processes crucial to the survival of a cell, including the detection and repair of genetic damage as well as the prevention of uncontrolled cell division. Two key classes of regulatory molecules, cyclins and cyclin-dependent kinases (CDKs), determine a cell's progress through the cell cycle. From Wikipedia Cell Cycle.

How the pathway is wired (the order is not curated; it follows the arrows of the diagram):
1. DNA damage checkpoint -> Atr (dashed line)
2. DNA damage checkpoint -> Prkdc (dashed line)
3. Prkdc -> Trp53
4. Trp53 -> [Apoptosis] (dashed line)
5. Trp53 is linked to Trp53
6. Trp53 -> Cdkn1a
7. Trp53 -> Gadd45a
8. Trp53 -> Ywhag
9. Cdkn1a is linked to Ccne2
10. Ccne2 is linked to Ccne2
11. Gadd45a -> Pcna
12. Ccnd3 is linked to Pcna
13. Ccnd3 is linked to Ccnd3
14. Cdk4 is linked to Rb1
15. Cdk4 is linked to Rbl1
16. Rb1 is linked to Cdk2
17. Rb1 is linked to Abl1
18. Rb1 is linked to E2F
19. Cdk2 -> Cdc6 (dashed line)
20. Cdc6 is linked to ORC
21. ORC is linked to MCM
22. Rbl1 is linked to Rbl1
23. Rbl1 is linked to E2F
24. MEN -> Cdc14B
25. ARF -| Mdm2
26. Mdm2 is linked to Rb1
27. Mdm2 is linked to Trp53
28. Rb1 is linked to Rb1
29. withdrawal -> Gsk3b (dashed line)
30. Ep300 -> Trp53
31. Tgfb1 -> Smad3 (dashed line)
32. Atm -> Trp53
33. Atm -> Chek1
34. Chek1 -> Trp53
35. Chek1 is linked to Cdc25a
36. Cdc25a is linked to Cdc25a
37. Cdc25a -> Cdc2a (Cdk1)
38. Cdc2a (Cdk1) -> Rb1
39. Mpeg1 -> Bub1b
40. Skp2 -> p27,57
41. Skp2 -> p21
42. Smad4 -> p16,15,18,19
43. Smad4 -> p27,57
44. +u -> Pttg1
45. Pttg1 -| Espl1
46. Espl1 -| Smc1l2 (Smc1b)
47. Chek2 is linked to Cdc25c
48. Cdc25c is linked to Cdc25c
49. Cdkn2a is linked to Ccnd3
50. Cdkn1b is linked to Ccnd3
51. Cdkn1b is linked to Ccne2
52. Mad2l2 -| Cdc20
53. 14-3-3 is linked to Cdc25c
54. Plk1 -> Cdc25b
55. Plk1 is linked to Pkmyt1
56. Cdc25b -> Cdc2a (Cdk1)
57. Cdc2a (Cdk1) -> +p
58. Cdc2a (Cdk1) is linked to +p
59. Pkmyt1 is linked to +p
60. Pkmyt1 is linked to Pkmyt1
61. Cdc45l is linked to MCM
62. +p is linked to Rb1
63. Wee1 is linked to +p
64. +p is linked to Cdc2a (Cdk1)
65. +p is linked to Pkmyt1
66. HDAC is linked to Rb1
67. Cdc14A -> Cdh1
68. Cdh1 -> Cdc2a (Cdk1)
69. Cdc7 -> MCM
70. DNA -> S-phase proteins (dashed line)
71. R-point is linked to R-point

Also drawn, without a connecting line: Bub1; Bub3; Mad1l1; Mad2l1; Ccna1; Ccnb1; Ccnd2; Ccna2; Ccnb2; Ccnh; Ccnb3; Cdk2; Cdk6; Tfdp1; AA545217 (Dbf4); Tbc1d8; Orc1l; Orc2l; Mcm2; Mcm3; Orc3l; Orc4l; Mcm4; Mcm5; Orc5l; Orc6l; Mcm6; Mcm7; E2f1; Rbl1; Hdac1; Hdac5; E2f2; E2f6; Hdac2; Hdac6; E2f3; Hdac3; Hdac7a; E2f4; Hdac4; E2f5; AL118125

Members (88): Cdc7, Cdc25c, Wee1, Cdh1, Hdac4, Tgfb1, Cdc25b, Mcm2, Pkmyt1, Cdk4, Cdkn1a, Ccnb2, Chek1, Ccnd3, Hdac6, Cdk2, E2f6, Mad2l2, Pttg1, Rbl1, Dbf4, E2f2, Hdac1, Orc1, Mad2l1, E2f4, Mcm6, Hdac3, Rb1, Prkdc, Ccnh, Orc6, Smc1b, Ccna1, Pcna, Smad3, Cdkn1b, Hdac7, Cdk6, Skp2, Orc3, Mcm5, Cdc25a, Ccnb3, Chek2, Mdm2, Ccnd2, Ep300, Abl1, Mad1l1, Espl1, Ccna2, Gsk3b, Tfdp1, Cdk1, Mcm4, Cdc14b, Bub1, Ccne1, Hdac2, Bub1b, Tbc1d8, Bub3, Cdc45, Ywhag, E2f3, Hdac5, Ccne2, Orc4, Orc2, Gadd45a, Mcm3, AL118125, Cdkn2a, Trp53, E2f1, Ccnb1, Atm, Smad4, Plk1, Cdc14a, E2f5, Mcm7, Mpeg1, Cdc20, Orc5, Cdc6, Atr

Linked pathways: DNA biosynthesis; Apoptosis
Diagram labels: Condensin; Growth Factor; Separin; SCF; MAPK; Securin; signaling; pathway; APC/C; Ubiquitin; mediated; proteolysis; (Start); ORC (Origin; MCM (Mini-Chromosome; Recognition Complex); Maintenance) complex; DNA; Histone Deacetylases; Transcription Factor E2F
Notes on components:
- Cdc7: CDC7L1; CDC7 cell division cycle 7-like 1 (S. cerevisiae) [EC:2.7.1.-]
- Cdc25c: CDC25C; cell division cycle 25C [EC:3.1.3.48]
- Wee1: WEE1; WEE1+ homolog (S. pombe) [EC:2.7.1.112]
- Hdac4: «208727[L] »
- Hdac4: Hdac4; histone deacetylase 4
- Cdc25b: CDC25B; cell division cycle 25B [EC:3.1.3.48]
- Mcm2: MCM2; MCM2 minichromosome maintenance deficient 2 mitotin (S. cerevisiae
- Pkmyt1: PKMYT1; membrane-associated tyrosine- and threonine-specific cdc2-inhibitory kinas
- Cdk4: CDK4; cyclin-dependent kinase 4 [EC:2.7.1.-]
- Cdkn1a: CDKN1A; cyclin-dependent kinase inhibitor 1A (p21 Cip1)
- Ccnb2: CCNB2; cyclin B2
- Chek1: CHEK1; CHK1 checkpoint homolog (S. pombe) [EC:2.7.1.-]
- Ccnd3: CCND3; cyclin D3
- Hdac6: HDAC6; histone deacetylase 6
- Cdk2: CDK2; cyclin-dependent kinase 2 [EC:2.7.1.-]
- E2f6: E2F6; E2F transcription factor 6
- Mad2l2: MAD2L2; MAD2 mitotic arrest deficient-like 2 (yeast)
- Pttg1: PTTG1; pituitary tumor-transforming
- AA545217 (Dbf4): ASK; activator of S phase kinas
- E2f2: E2F2; E2F transcription factor 2
- Hdac1: HDAC1; histone deacetylase 1
- Orc1l: ORC1L; origin recognition complex subunit 1-like (yeast)
- Mad2l1: MAD2L1; MAD2 mitotic arrest deficient-like 1 (yeast)
- E2f4: E2F4; E2F transcription factor 4 p107/p130-binding
- Mcm6: MCM6; MCM6 minichromosome maintenance deficient 6 (MIS5 homolog S. pombe) (S. cerevisiae)
- Hdac3: HDAC3; histone deacetylase 3
- Rbl1: RBL1; retinoblastoma-like 1 (p107)
- Rb1: RB1; retinoblastoma 1 (including osteosarcoma)
- Prkdc: PRKDC; protein kinase DNA-activated catalytic polypeptide [EC:2.7.1.37]
- Ccnh: CCNH; cyclin H
- Orc6l: ORC6L; origin recognition complex subunit 6-like (yeast)
- Smc1l2 (Smc1b): SMC1L1; SMC1 structural maintenance of chromosomes 1-like 1 (yeast
- Ccna1: CCNA1; cyclin A1
- Pcna: PCNA; proliferating cell nuclear antigen
- Smad3: MADH3; MAD mothers against decapentaplegic homolog 3 (Drosophila)
- Hdac7a: HDAC7A; histone deacetylase 7
- Cdk6: CDK6; cyclin-dependent kinase 6 [EC:2.7.1.-]
- Skp2: SKP2; S-phase kinase-associated protein 2 (p45
- Orc3l: ORC3L; origin recognition complex subunit 3-like (yeast)
- Mcm5: MCM5; MCM5 minichromosome maintenance deficient 5 cell division cycle 46 (S. cerevisiae)
- Cdc25a: CDC25A; cell division cycle 25A [EC:3.1.3.48]
- Ccnb3: CCNB3; cyclin B - see SP:Q8VDC5
- Chek2: CHEK2; CHK2 checkpoint homolog (S. pombe) [EC:2.7.1.-]
- Mdm2: MDM2; Mdm2 transformed 3T3 cell double minute 2 p53 binding protein (mouse)
- Ccnd2: CCND2; cyclin D2
- Ep300: EP300; E1A binding protein p300
- Abl1: ABL1; v-abl Abelson murine leukemia viral oncogene homolog 1 [EC:2.7.1.112
- Mad1l1: MAD1L1; MAD1 mitotic arrest deficient-like 1 (yeast
- Espl1: ESPL1; extra spindle poles like 1 (S. cerevisiae
- Ccna2: CCNA2; cyclin A2
- Gsk3b: GSK3B; glycogen synthase kinase 3 beta [EC:2.7.1.37]
- Tfdp1: TFDP1; transcription factor Dp-1
- Cdc2a (Cdk1): CDC2; cell division cycle 2 G1 to S and G2 to M [EC:2.7.1.-
- Mcm4: MCM4; MCM4 minichromosome maintenance deficient 4 (S. cerevisiae
- Cdc14B: CDC14B; CDC14 cell division cycle 14 homolog B (S. cerevisiae
- Bub1: BUB1; BUB1 budding uninhibited by benzimidazoles 1 homolog (yeast) [EC:2.7.1.-]
- Ccne1: CCNE1; cyclin E
- Hdac2: HDAC2; histone deacetylase 2
- Bub1b: BUB1B; BUB1 budding uninhibited by benzimidazoles 1 homolog beta (yeast) [EC:2.7.1.-]
- Bub3: BUB3; BUB3 budding uninhibited by benzimidazoles 3 homolog (yeast)
- Cdc45l: CDC45L; CDC45 cell division cycle 45-like (S. cerevisiae)
- Ywhag: YWHAG; tyrosine 3-monooxygenase/tryptophan 5-monooxygenase activation protein gamma polypeptid
- E2f3: E2F3; E2F transcription factor 3
- Hdac5: HDAC5; histone deacetylase 5
- Ccne2: CCNE2; cyclin E
- Orc4l: ORC4L; origin recognition complex subunit 4-like (yeast)
- Orc2l: ORC2L; origin recognition complex subunit 2-like (yeast)
- Mcm3: MCM3; MCM3 minichromosome maintenance deficient 3 (S. cerevisiae)
- AL118125: «208727[L] »
- AL118125: Hdac4; histone deacetylase 4
- E2f1: E2F1; E2F transcription factor 1
- Atm: ATM; ataxia telangiectasia mutated (includes complementation groups A C and D) [EC:2.7.1.37]
- Smad4: MADH4; MAD mothers against decapentaplegic homolog 4 (Drosophila)
- Plk1: PLK; polo-like kinase (Drosophila) [EC:2.7.1.-]
- Cdc14A: CDC14A; CDC14 cell division cycle 14 homolog A (S. cerevisiae
- E2f5: E2F5; E2F transcription factor 5 p130-binding
- Mcm7: MCM7; MCM7 minichromosome maintenance deficient 7 (S. cerevisiae)
- Cdc20: CDC20; CDC20 cell division cycle 20 homolog (S. cerevisiae
- Orc5l: ORC5L; origin recognition complex subunit 5-like (yeast)
- Cdc6: CDC6; CDC6 cell division cycle 6 homolog (S. cerevisiae
- Atr: ATR; ataxia telangiectasia and Rad3 related